Indole alkaloid biosynthesis in Arabidopsis thaliana
Subsystem of Published model iRS1597, a genome-scale metabolic model of Arabidopsis thaliana. It holds 2 reactions and 6 genes.
The model file names no subsystems; reactions are grouped by the subsystem or pathway that their identifiers have in BiGG, VMH, KEGG or MetaCyc, so a group may be only a fragment of its pathway.

- Tryptamine + Secologanin -> H2O + 3-alpha(S)-Strictosidine in the cytoplasm. 3-alpha(S)-Strictosidine tryptamine-lyase, encoded by AT1G74010 or SS2 [AT1G74020].
- H2O + Polyneuridine aldehyde -> CO2 + Methanol + 16-Epivellosimine in the cytoplasm. polyneuridine aldehyde hydrolase (decarboxylating), encoded by ACL [AT2G23600] or (MES3 [AT2G23610] and MES9 [AT4G37150]) or MES5 [AT5G10300].